DDIT3 (DNA-damage-inducible transcript 3)
Signalling relations curated in SPIKE. Organism: Homo sapiens.

- Member of: CHOP-AP-1_I (complex); CHOP-CEBPB (complex)
- Upstream: NF-Y activates (+) DDIT3 by transcription regulation. See also Ubeda, M & Habener, F 2000. 28:4987-4997 [Ceribelli 2006, PMID 16721047]
- Upstream: MAPK14 activates (+) DDIT3 by phosphorylation [Oh-Hashi 2001, PMID 11163539] [Maytin 2001, PMID 11426938]
- Upstream: p38 activates (+) DDIT3 by phosphorylation [Harper SJ 2001, PMID 11369511]
- Downstream: DDIT3 activates (+) BCL2L11 by dephosphorylation [Puthalakath 2007, PMID 17604722] [Malhi 2008, PMID 18471544]
- Downstream: DDIT3 activates (+) ITGAM by transcription regulation [Namba 2009, PMID 19359519]
- Downstream: DDIT3 activates (+) AP-1_I by physical interaction, acting on FOSL1 [Ubeda 1999, PMID 10523647]
- Downstream: DDIT3 activates (+) ERO1A by transcription regulation [Namba 2009, PMID 19359519]
- Downstream: DDIT3 activates (+) JUND by physical interaction [Maytin 2001, PMID 11426938]
- Downstream: DDIT3 inhibits (-) BCL2 by transcription regulation [Xu 2007, PMID 17652152]
- Interacts with: ATF3 (IP) [PMID 16189514]; CEBPG (IP) [PMID 16189514]; MAPK14 (IP) [PMID 16189514]; ATF4 (IP) [PMID 16189514]; BATF (IP) [PMID 16189514]; MAFG (IP) [PMID 16189514]; CREB3 (IP) [PMID 16189514]; SPOP (IP) [PMID 16189514]; HSD17B14 (IP) [PMID 16189514]; FOSL1 (IP) [PMID 16189514]; RPS3A (IP) [PMID 16189514]; MCMBP (Y2H) [PMID 16189514, 17145710]; HLF (IP) [PMID 16189514]; FOSL2 (IP) [PMID 16189514]; FOS (IP) [PMID 16189514]; TEF (IP) [PMID 16189514]; NFIL3 (IP) [PMID 16189514]